NRIR (Homo sapiens): relations recorded in Comparative Toxicogenomics Database

NRIR is affected by S-(1,2-dichlorovinyl)-L-cysteine [PMID 35811015]; lipopolysaccharide [PMID 35811015].